Data on one enzyme class from the literature (BRENDA) (part 3 of 3)
Reaction: 6-O-alpha-D-glucosyl cyclomaltoheptaose + H2O = D-glucose + cyclomaltoheptaose
Substrates and products in Bos taurus: Glc1-4Glc-alpha1-4(Glc-alpha1-6)Glc-alpha1-4 Glc-alpha1-4 Glc-alpha1-4Glc-2-aminopyridine + H2O -> ? [Narahara 2001]; no alpha-glucosidase or alpha-amylase activity [Narahara 2001]; Glc-alpha-1,4-Glc-alpha-1,4-(Glc-alpha-1,6)-Glc-alpha-1,4-Glc-alpha-1,4-Glc-alpha-1,4-Glc-alpha-1,4-Glc-alpha-1,4-1-deoxy-1-[(2-pyridylamino)-D-glucitol] + H2O -> Glc-alpha-1,4-Glc-alpha-1,4-Glc-alpha-1,4-Glc-alpha-1,4-Glc-alpha-1,4-Glc-alpha-1,4-Glc-alpha-1,4-1-deoxy-1-[(2-pyridylamino)-D-glucitol] + D-glucose [Makino 2006b]
Metals and ions in Bos taurus: Ba2+ (1 mM, 154% of initial activity) [Narahara 2001]
Inhibitors (-) in Bos taurus: AMP (10 mM, 86% of initial activity) [Narahara 2001]; ATP (10 mM, no activity) [Narahara 2001]; Cd2+ (1 mM, no activity) [Narahara 2001]; Co2+ (1 mM, 15% of initial activity) [Narahara 2001]; Cu2+ (1 mM, 6% of initial activity) [Narahara 2001]; D-glucose (10 mM, 89% of initial activity) [Narahara 2001]; D-glucose-1-phosphate (10 mM, 82% of initial activity) [Narahara 2001]; D-Glucose-6-phosphate (10 mM, 89% of initial activity) [Narahara 2001]; Fe2+ (1 mM, 7% of initial activity) [Narahara 2001]; Hg2+ (1 mM, 3% of initial activity) [Narahara 2001]; Ni2+ (1 mM, 25% of initial activity) [Narahara 2001]; Zn2+ (1 mM, 4% of initial activity) [Narahara 2001]
Specific activity in Bos taurus: 3100 µmol/min/mg (37°C, pH 6.5) [Narahara 2001]
Localisation in Bos taurus: cytosol [Narahara 2001]
Source tissue in Bos taurus: brain (cerebrum) [Narahara 2001]; skeletal muscle [Makino 2006b]
Molecular weight in Bos taurus: 190000 Da (gel filtration) [Narahara 2001]
pH optimum in Bos taurus: 6 [Narahara 2001]
Purification in Bos taurus: partial [Narahara 2001]; partially purified with ammonium sulfate precipitation, DEAE-Sephacryl gel filtration, Sephacryl S-300 gel filtration, and Super Q anion exchange column high performance liquid chromatography [Makino 2006b]
Reaction and mechanism in Squalus acanthias: 6-O-alpha-D-glucosyl cyclomaltoheptaose + H2O = D-glucose + cyclomaltoheptaose (regulation of enzyme activity) [Becker 1977]
Natural substrates and products in Squalus acanthias: glycogen debranching enzyme might play an important role in the structure of glycogen particles, or the control of its metabolism [Becker 1977]
Substrates and products in Squalus acanthias: alpha-(1-6)-glucosyl cyclohexaamylose + H2O <=> cyclohexaamylose + D-glucose [Becker 1977]; glycogen + H2O <=> glycogen + D-glucose (liver glycogen and shellfish glycogen: one-tenth of activity compared with glycogen phosphorylase limit dextrin as substrate) [Becker 1977]; glycogen phosphorylase-limit dextrin + H2O <=> limit dextrin + D-glucose [Becker 1977]
Activators (+) in Squalus acanthias: no activating by usual sugar phosphates or nucleotide effectors of glycolysis such as AMP, ADP, ATP, uridine diphosphoglucose, glucose-1-phosphate, glucose-6-phosphate and phosphate [Becker 1977]
Inhibitors (-) in Squalus acanthias: 5,5'-dithiobis(2-nitrobenzoic acid) (50% inhibition, reversed by glycogen) [Becker 1977]; no inhibition by usual sugar phosphates or nucleotide effectors of glycolysis such as AMP, ADP, ATP, uridine diphosphoglucose, glucose-1-phosphate, glucose-6-phosphate and phosphate [Becker 1977]; Tris (15 mM: 75% inhibition) [Becker 1977]
Specific activity in Squalus acanthias: 3 µmol/min/mg (maleate buffer, pH 6.0, 19°C) [Becker 1977]
Source tissue in Squalus acanthias: muscle [Becker 1977]
Post-translational modification in Squalus acanthias: no modification (no covalently bound phosphate or carbohydrate, method would not have detected less than 5% carbohydrate) [Becker 1977]
Subunits in Squalus acanthias: monomer (1 * 160000, glycogen debranching enzyme, carboxymethylation prior to SDS-PAGE) [Becker 1977]
Molecular weight in Squalus acanthias: 160000 Da (glycogen debranching enzyme, PAGE and SDS-PAGE) [Becker 1977]; 162000 Da (glycogen debranching enzyme, carboxymethylation prior to sedimentation equilibrium) [Becker 1977]
pH optimum in Squalus acanthias: 5.5-6.3 [Becker 1977]
pH range in Squalus acanthias: 4.6-9 (inactive below pH 4.6 and above pH 9) [Becker 1977]
Temperature optimum in Squalus acanthias: 19 °C [Becker 1977]
Thermal stability in Squalus acanthias: 20 °C (unstable above) [Becker 1977]; 30 °C (rapid inactivation) [Becker 1977]
Storage in Squalus acanthias: frozen, solution in Tris-glycerol buffer, 3 months, without loss of activity [Becker 1977]
Organic solvents in Squalus acanthias: Ethanol (stable in ethanol precipitation with final concentration of 23% ethanol) [Becker 1977]
Purification in Squalus acanthias: glycogen debranching enzyme [Becker 1977]
Substrates and products in Saccharolobus shibatae: 6-O-alpha-maltosyl-beta-cyclodextrin + H2O -> maltose + beta-cyclodextrin [Van 2007]; amylopectin + H2O -> amylopectin + D-glucose (100% activity) [Van 2007]; amylose + H2O -> ? (16.9% activity compared to amylopectin) [Van 2007]; glycogen + H2O -> glycogen + D-glucose (73.5% activity compared to amylopectin) [Van 2007]; pullulan + H2O -> ? (36.8% activity compared to amylopectin) [Van 2007]; rice starch + H2O -> ? (82.4% activity compared to amylopectin) [Van 2007]
Metals and ions in Saccharolobus shibatae: Ba2+ (41.7% increase of activity at 5 mM) [Van 2007]; Ca2+ (27.3% increase of activity at 5 mM) [Van 2007]; Co2+ (15% increase of activity at 5 mM) [Van 2007]; Fe2+ (40.6% increase of activity at 5 mM) [Van 2007]; Mg2+ (17.2% increase of activity at 5 mM) [Van 2007]; Mn2+ (62.2% increase of activity at 5 mM) [Van 2007]
Inhibitors (-) in Saccharolobus shibatae: DMSO (80.8% residual activity at 10% (v/v)) [Van 2007]; ethanol (83.3% residual activity at 10% (v/v)) [Van 2007]; methanol (91.6% residual activity at 10% (v/v)) [Van 2007]
KM in Saccharolobus shibatae: 12.23 mM for 6-O-alpha-maltosyl-beta-cyclodextrin (at 70°C in 50 mM sodium acetate buffer (pH 5.5)) [Van 2007]
pH optimum in Saccharolobus shibatae: 5.5 [Van 2007]
Temperature optimum in Saccharolobus shibatae: 85 °C [Van 2007]
pH stability in Saccharolobus shibatae: 4.5-6.5 [Van 2007]
Thermal stability in Saccharolobus shibatae: 100 °C (about 20% of the enzyme activity remains after 60 min of incubation at 100°C) [Van 2007]
Cloning in Saccharolobus shibatae: expressed in Escherichia coli strain MC 1061 [Van 2007]
Purification in Saccharolobus shibatae: Ni-NTA affinity chromatography [Van 2007]
Substrates and products in Homo sapiens: glycogen + H2O <=> glycogen + D-glucose (reverse reaction: incorporation of glucose into glycogen) [Lee 1972, Justice 1970]
Source tissue in Homo sapiens: leukocyte [Lee 1972, Justice 1970]; liver [Lee 1972, Justice 1970]; muscle [Lee 1972, Justice 1970, Yang 1992]; amniotic fluid (cultivated) [Justice 1970]; fibroblast (from skin biopsies) [Justice 1970]; Fanconi anemia lymphoid cell line [Yang 1992]
Variants in Homo sapiens: G1448R (mutation detected in patient with Glycogen Storage Disease Type III. Significant loss in both enzymatic activites and carbohydrate binding ability, as well as enhancing targeting for proteasomal degradation) [Cheng 2009]; L620P (mutation detected in patient with Glycogen Storage Disease Type III. Mutation abolishes transferase activity) [Cheng 2009]; R1147G (mutation detected in patient with Glycogen Storage Disease Type III. Mutation impairs glucosidase function) [Cheng 2009]; Y1445ins (mutation detected in patient with Glycogen Storage Disease Type III. Significant loss in both enzymatic activites and carbohydrate binding ability, as well as enhancing targeting for proteasomal degradation) [Cheng 2009]
Subunits in Homo sapiens: monomer [Yang 1992]
Molecular weight in Homo sapiens: 172600 Da (glycogen debranching enzyme, calculated from cDNA-derived amino acid sequence) [Yang 1992]
Cloning in Homo sapiens: glycogen debranching enzyme, cDNA [Yang 1992]
Purification in Homo sapiens: glycogen debranching enzyme [Yang 1992]
Application in Homo sapiens: medicine (diagnosis, even prenatal, of type III glycogen storage disease: marked decrease or absence of amylo-1,6-glucosidase, glycogen debranching enzyme) [Lee 1972, Justice 1970]; medicine (study on patients with Glycogen Storage Disease Type III. Inactivation of either enzymatic activity is sufficient to cause Glycogen Storage Disease Type III disease. The carbohydrate binding domain of amylo-1,6-glucosidase,4-alpha-glucanotransferase plays a major role to coordinate its functions and regulation by the ubiquitin-proteasome system) [Cheng 2009]
Source tissue in Equus caballus: heart [Herszberg 2007]; kidney [Herszberg 2007]; liver [Herszberg 2007]; lung [Herszberg 2007]; skeletal muscle [Herszberg 2007]; skin [Herszberg 2007]; spinal cord [Herszberg 2007]; spleen [Herszberg 2007]; testicle [Herszberg 2007]
Natural substrates and products in Canis lupus familiaris: glycogen + H2O -> ? (total degradation of glycogen requires combined actions of glycogen phosphorylase and glucosidase/transferase. Glucosidase/transferase: regulatory role of glycogen metabolism in liver) [Palmer 1971]
Substrates and products in Canis lupus familiaris: alpha-(1-6)-glucosyl cyclohexaamylose + H2O <=> cyclohexaamylose + D-glucose (6-alpha-glucosyl alpha-Schardinger dextrin, cyclodextrin; product: alpha-Schardinger dextrin) [Palmer 1971]; glycogen + H2O <=> glycogen + D-glucose [Palmer 1971]
Activators (+) in Canis lupus familiaris: unaffected by hormone administration [Palmer 1971]
Inhibitors (-) in Canis lupus familiaris: unaffected by hormone administration [Palmer 1971]
Source tissue in Canis lupus familiaris: liver [Palmer 1971]
Substrates and products in Gallus gallus: glycogen + H2O <=> glycogen + D-glucose (reverse reaction: incorporation of glucose into glycogen) [Heizmann 1979]
Source tissue in Gallus gallus: muscle (pectoralis) [Heizmann 1979]
Subunits in Gallus gallus: monomer (1 * 166000, glycogen debranching enzyme, SDS-PAGE) [Heizmann 1979]
Molecular weight in Gallus gallus: 166000 Da (glycogen debranching enzyme, PAGE and SDS-PAGE) [Heizmann 1979]
Storage in Gallus gallus: 4°C, 50 mM glycerol-1-phosphate, 2 mM EDTA, 1 mM dithiothreitol, pH 7 [Heizmann 1979]
Purification in Gallus gallus: glycogen debranching enzyme [Heizmann 1979]
Substrates and products in Saccharolobus solfataricus P2: 6-O-alpha-D-maltosyl-beta-cyclodextrin + H2O -> ? [Park 2008]; amylopectin + H2O -> maltose + ? [Park 2008]; branched cyclodextrin + H2O -> ? (the TreX protein has a specificity for hydrolysis of chains consisting of 6 glucose residues or longer) [Park 2008]; glycogen + H2O -> ? (preferred substrate) [Park 2008]; pullulan + H2O -> ? [Park 2008]; 6-O-alpha-maltotetraosyl-beta-cyclodextrin + H2O -> ? (the enzyme catalyzes both hydrolysis of alpha-1,6-glycosidic linkages and transglycosylation at relatively high (above 0.5 mM) substrate concentrations) [Nguyen 2014]; maltotetraosyl-alpha-1,6 maltoheptaose + H2O -> ? [Nguyen 2014]
Inhibitors (-) in Rattus norvegicus: 1-deoxynojirimycin (in primary rat hepatocytes, the inhibition of glycogen breakdown reaches plateau at 100 microM with 25% inhibition and then remains unchanged) [Kuriyama 2008]; mono-(2-ethylhexyl)phthalate (inhibits the activity of oligo-1,4-1,4 glucanotransferase in bifunctional amylo-1,6-glucosidase oligo-1,4-1,4 glucanotransferase, but not that of amylo-1,6-glucosidase) [Kuramori 2009]
Source tissue in Rattus norvegicus: hepatocyte (primary culture) [Kuriyama 2008]; primary culture (of hepatocyte) [Kuriyama 2008]; testis [Kuramori 2009]
Function in Mus musculus: malfunction (germline mutations lead to glycogen storage disease type III. Agl deletion increases the incidence of bladder cancer, supporting its role as a suppressor of transformation) [Sottnik 2019]; physiological function (the enzyme is primarily responsible for glycogen debranching. Agl deletion increases the incidence of bladder cancer, supporting its role as a suppressor of transformation) [Sottnik 2019]
Substrates and products in Saccharomyces cerevisiae D349: D-glucose-beta-cyclodextrin + H2O -> D-glucose + beta-cyclodextrin (most substrate is hydrolysed at 1 h and completely degraded at 5 h) [Min-Ho 2014]

Enzyme: EC 3.2.1.33: amylo-alpha-1,6-glucosidase.
Protein in Bos taurus: studied in [Narahara 2001, Makino 2006b]
Names used in Bos taurus: amylo-alpha-1,6-glucosidase (part of the glycogen debranching enzyme) [Makino 2006b]; glycogen phosphorylase limit dextrin alpha-1,6-glucohydrolase [Makino 2006b]
Protein in Squalus acanthias: pacific dogfish [Becker 1977]
Names used in Squalus acanthias: glycogen debranching system (EC 3.2.1.33 found in mammals and yeast is in a single polypeptide chain containing two active centres. The other activity is similar to that of EC 2.4.1.25, 4-alpha-glucanotransferase, which acts on the glycogen phosphorylase limit dextrin chains to expose the single glucose residues, which the 6-alpha-glucosidase activity can hydrolyse. Together, these two activities constitute the glycogen debranching system) [Becker 1977]
Protein in Saccharolobus shibatae: strain ATCC 51178 [Van 2007]
Names used in Saccharolobus shibatae: amylo-1,6-glucosidase (part of the putative glycogen-debranching enzyme SSGDE) [Van 2007]
Protein in Homo sapiens: studied in [Lee 1972]; patients with type I and type III glycogen storage disease and control patient [Justice 1970]; healthy and patient with type III glycogen storage disease [Yang 1992]; AGL (P35573) (patients with Glycogen Storage Disease Type III. Bifunctional amylo-1,6-glucosidase and 4-alpha-glucanotransferase, protein possesses two separate domains for the transferase and glucosidase activities) [Cheng 2009]
Names used in Homo sapiens: glycogen debranching system (EC 3.2.1.33 found in mammals and yeast is in a single polypeptide chain containing two active centres. The other activity is similar to that of EC 2.4.1.25, 4-alpha-glucanotransferase, which acts on the glycogen phosphorylase limit dextrin chains to expose the single glucose residues, which the 6-alpha-glucosidase activity can hydrolyse. Together, these two activities constitute the glycogen debranching system) [Lee 1972, Justice 1970, Yang 1992]
Protein in Equus caballus: AGL (A8BQB4) [Herszberg 2007]
Names used in Equus caballus: amylo-1,6-glucosidase (part of the multifunctional glycogen debranching enzyme) [Herszberg 2007]
Protein in Canis lupus familiaris: studied in [Palmer 1971]
Names used in Canis lupus familiaris: glycogen debranching system (EC 3.2.1.33 found in mammals and yeast is in a single polypeptide chain containing two active centres. The other activity is similar to that of EC 2.4.1.25, 4-alpha-glucanotransferase, which acts on the glycogen phosphorylase limit dextrin chains to expose the single glucose residues, which the 6-alpha-glucosidase activity can hydrolyse. Together, these two activities constitute the glycogen debranching system) [Palmer 1971]
Protein in Gallus gallus: studied in [Heizmann 1979]
Names used in Gallus gallus: glycogen debranching system (EC 3.2.1.33 found in mammals and yeast is in a single polypeptide chain containing two active centres. The other activity is similar to that of EC 2.4.1.25, 4-alpha-glucanotransferase, which acts on the glycogen phosphorylase limit dextrin chains to expose the single glucose residues, which the 6-alpha-glucosidase activity can hydrolyse. Together, these two activities constitute the glycogen debranching system) [Heizmann 1979]
Protein in Saccharolobus solfataricus P2: treX (Q7LX99) [Park 2008, Nguyen 2014]
Protein in Rattus norvegicus: studied in [Kuriyama 2008]; bifunctional amylo-1,6-glucosidase and oligo-1,4-1,4 glucanotransferase [Kuramori 2009]
Protein in Mus musculus: studied in [Sottnik 2019]
Protein in Saccharomyces cerevisiae D349: studied in [Min-Ho 2014]

References:
[Lee 1972] Lee, E.Y.C.; Whelan, W.J. Glycogen and starch debranching enzymes (1972), The Enzymes, 3rd Ed. (Boyer, P. D. , ed. ), 5, 191-234.
[Palmer 1971] Palmer, T.N.; Ryman, B.E. The regulatory role of amylo-1,6-glucosidase/oligo-1,4->1,4-glucantransferase in liver glycogen metabolism (1971), FEBS Lett., 18, 277-279.
[Heizmann 1979] Heizmann, C.W.; Eppenberger, H.M. Glycogen debranching enzyme from chicken pectoralis muscle. Comparison with a 165 000 mol. wt myofibrillar protein (1979), FEBS Lett., 105, 35-39.
[Justice 1970] Justice, P.; Ryan, C.; Hsia, D.Y.Y.; Krmpotik, E. Amylo-1,6-glucosidase in human fibroblasts: studies in type III glycogen storage disease (1970), Biochem. Biophys. Res. Commun., 39, 301-306.
[Becker 1977] Becker, J.U.; Long, T.J.; Fischer, E.H. Purification and properties of debranching enzyme from dogfish muscle (1977), Biochemistry, 16, 291-297.
[Yang 1992] Yang, B.Z.; Ding, J.H.; Enghild, J.J.; Bao, Y.; Chen, Y.T. Molecular cloning and nucleotide sequence of cDNA encoding human muscle glycogen debranching enzyme (1992), J. Biol. Chem., 267, 9294-9299.
[Narahara 2001] Narahara, E.; Makino, Y.; Omichi, K. Glycogen debranching enzyme in bovine brain (2001), J. Biochem., 130, 465-470.
[Herszberg 2007] Herszberg, B.; Mata, X.; Giulotto, E.; Decaunes, P.; Piras, F.M.; Chowdhary, B.P.; Chaffaux, S.; Guerin, G. Characterization of the equine glycogen debranching enzyme gene (AGL): Genomic and cDNA structure, localization, polymorphism and expression (2007), Gene, 404, 1-9.
[Makino 2006b] Makino, Y.; Omichi, K. Acceptor specificity of 4-alpha-glucanotransferases of mammalian glycogen debranching enzymes (2006), J. Biochem., 139, 535-541.
[Van 2007] Van, T.T.; Ryu, S.I.; Lee, K.J.; Kim, E.J.; Lee, S.B. Cloning and characterization of glycogen-debranching enzyme from hyperthermophilic archaeon Sulfolobus shibatae (2007), J. Microbiol. Biotechnol., 17, 792-799.
[Park 2008] Park, J.; Park, H.; Kang, H.; Hong, J.; Cha, H.; Woo, E.; Kim, J.; Kim, M.; Boos, W.; Lee, S.; Park, K. Oligomeric and functional properties of a debranching enzyme (TreX) from the archaeon Sulfolobus solfataricus P2 (2008), Biocatal. Biotransform., 26, 76-85.
[Kuriyama 2008] Kuriyama, C.; Kamiyama, O.; Ikeda, K.; Sanae, F.; Kato, A.; Adachi, I.; Imahori, T.; Takahata, H.; Okamoto, T.; Asano, N. In vitro inhibition of glycogen-degrading enzymes and glycosidases by six-membered sugar mimics and their evaluation in cell cultures (2008), Bioorg. Med. Chem., 16, 7330-7336.
[Cheng 2009] Cheng, A.; Zhang, M.; Okubo, M.; Omichi, K.; Saltiel, A.R. Distinct mutations in the glycogen debranching enzyme found in Glycogen Storage Disease Type III lead to impairment in diverse cellular functions (2009), Hum. Mol. Genet., 18, 2045-2052.
[Kuramori 2009] Kuramori, C.; Hase, Y.; Hoshikawa, K.; Watanabe, K.; Nishi, T.; Hishiki, T.; Soga, T.; Nashimoto, A.; Kabe, Y.; Yamaguchi, Y.; Watanabe, H.; Kataoka, K.; Suematsu, M.; Handa, H. Mono-(2-ethylhexyl)phthalate targets glycogen debranching enzyme and affects glycogen metabolism in rat testis (2009), Toxicol. Sci., 109, 143-151.
[Nguyen 2014] Nguyen, D.H.; Park, J.T.; Shim, J.H.; Tran, P.L.; Oktavina, E.F.; Nguyen, T.L.; Lee, S.J.; Park, C.S.; Li, D.; Park, S.H.; Stapleton, D.; Lee, J.S.; Park, K.H. The reaction kinetics and the effect of substrate transglycosylation catalyzed by TreX of Sulfolobus solfataricus on glycogen breakdown (2014), J. Bacteriol., 196, 1941-1949.
[Min-Ho 2014] Min-Ho, L.; Hyung-Nam, S.; Ji-Eun, C.; Lan, T.P.; Sunghoon, P.; Jong-Tae, P.; Eui-Jeon, W. Association of bi-functional activity in the N-terminal domain of glycogen debranching enzyme (2014), Biochem. Biophys. Res. Commun., 445, 107-112.
[Sottnik 2019] Sottnik, J.L.; Mallaredy, V.; Chauca-Diaz, A.; Ritterson Lew, C.; Owens, C.; Dancik, G.M.; Pagliarani, S.; Lucchiari, S.; Moggio, M.; Ripolone, M.; Comi, G.P.; Frierson, H.F.; Clouthier, D.; Theodorescu, D. Elucidating the role of Agl in bladder carcinogenesis by generation and characterization of genetically engineered mice (2019), Carcinogenesis, 40, 194-201 .